TCF7 in p21 pathway
Roles of transcriptional factor 7 in production of inflammatory factors for lung diseases. Yichun Zhu, et al. J Transl Med. 2015;13:273. PMC4543455, F7

TCF7 in p21 pathway. Different isoforms of TCF7 plays totally different role in p21 pathway. The active TCF, includes the full-length TCF7 isoform, down-regulates p21, which may inhibits the cyclinB/cdc2 induced G2 to M phase transition. The β-catenin/TCF mediated cell cycle stall at G2 phase can be repressed by N-cadherin. Conversely, the negative isoform of TCF7, one of which is known as dnTCF1E, inhibits the p21 repressor genes, thus induces p21 expression, and arrests the cell cycle at G1 phase through inhibition of cyclinE/cdk2 complex. TCF T cell factor, dnTCF1E dominant negative E-tail isoform of TCF1.

Text mining of the figure suggests these Homo sapiens genes: CCNE1, POLD1, CDK2, CDH2, CCNE2
